A KEGG ortholog group

## Pathways
* Phosphotransferase system (PTS) (map02060)

## Functional classification
* KEGG Orthology (KO) > Brite Hierarchies > Protein families: signaling and cellular processes > Transporters
* Transporters > Phosphotransferase system (PTS) > Enzyme II > Nitrogen regulatory II component

The ortholog described above: nitrogen PTS system EIIA component
KEGG ortholog K02806
Symbol: ptsN
EC: 2.7.1.-

## Genes in model organisms
* Escherichia coli K-12 MG1655: ptsN
* Pseudomonas aeruginosa PAO1: ptsN

## Cross-references
* COG: COG1762
* GO: 0008982

## References
* Powell BS et al. Novel proteins of the phosphotransferase system encoded within the rpoN operon of Escherichia coli. Enzyme IIANtr affects growth on organic nitrogen and the conditional lethality of an erats mutant. J Biol Chem 270:4822-39 (1995) PMID:7876255
